Link between chemoresistance and MMP-7 shedding of Fas ligand
Conformation-Specific Inhibitory Anti-MMP-7 Monoclonal Antibody Sensitizes Pancreatic Ductal Adenocarcinoma Cells to Chemotherapeutic Cell Kill. Vishnu Mohan, et al. Cancers (Basel). 2021 Apr;13(7):1679. PMC8038143, F5

Schematic representation of the link between chemoresistance and MMP-7 shedding of Fas ligand. (a) DNA chelating chemotherapy agents including oxaliplatin and gemcitabine create double and single strand breaks activating DNA repair ATM/ATR signaling pathways. Failure of these repair pathways lead to p53 mediated activation of an intrinsic death pathway and upregulation of cell surface FasL expression. Cancer cells overcome increased extrinsic death signaling by increasing MMP-7 expression leading to FasL shedding. (b) GSM-192 mAb neutralizes MMPs enzyme activity, restraints chemo resistance by preventing Fas ligand shedding and restore the extrinsic pathway of death signaling.

Automatic matches of the figure's words to Homo sapiens gene names (unchecked): FAS, FADD, ATR, ATM, BAX
Automatic matches of the figure's words to Mus musculus gene names (unchecked): Fas, Fadd, sb, Fasl, Atr, Atm, Bax
